RHEA:63404: 3,5,6-trichloropyridin-2-ol monooxygenase

Enzyme classification: EC 1.14.14.172, 3,5,6-trichloropyridin-2-ol monooxygenase
Equation: 3,6-dichloropyridine-2,5-diol + FADH2 + O2 = 6-chloro-3-hydroxypyridine-2,5-dione + FAD + chloride + H2O + 2 H(+)
Participants:
- 3,6-dichloropyridine-2,5-diol [3,6-dichloropyridine-2,5-diol(1−)]: CHEBI:147301; formula C5H2Cl2NO2, charge -1; SMILES [O-]c1cc(Cl)c(O)nc1Cl
- FADH2 [FADH2(2−)]: CHEBI:58307; formula C27H33N9O15P2, charge -2; SMILES Cc1cc2c(cc1C)N(C[C@H](O)[C@H](O)[C@H](O)COP(=O)([O-])OP(=O)([O-])OC[C@H]1O[C@@H](n3cnc4c(N)ncnc43)[C@H](O)[C@@H]1O)c1[nH]c(=O)[nH]c(=O)c1N2
- O2 [dioxygen]: CHEBI:15379; formula O2, charge 0; SMILES O=O
- 6-chloro-3-hydroxypyridine-2,5-dione [6-chloro-2,5-dioxo-2,5-dihydropyridin-3-olate]: CHEBI:144867; formula C5HClNO3, charge -1; SMILES O=C1C=C([O-])C(=O)N=C1Cl
- FAD [FAD(3−)]: CHEBI:57692; formula C27H30N9O15P2, charge -3; SMILES Cc1cc2nc3c(=O)[n-]c(=O)nc-3n(C[C@H](O)[C@H](O)[C@H](O)COP(=O)([O-])OP(=O)([O-])OC[C@H]3O[C@@H](n4cnc5c(N)ncnc54)[C@H](O)[C@@H]3O)c2cc1C
- chloride: CHEBI:17996; formula Cl, charge -1; SMILES [Cl-]
- H2O [water]: CHEBI:15377; formula H2O, charge 0; SMILES O
- 2 x H(+) [hydron]: CHEBI:15378; formula H, charge 1; SMILES [H+]
Reaction SMILES (left to right): [O-]C1=CC(Cl)=C(O)N=C1Cl.CC1=CC2=C(C=C1C)N(C[C@H](O)[C@H](O)[C@H](O)COP(=O)([O-])OP(=O)([O-])OC[C@H]1O[C@@H](N3C=NC4=C3N=CN=C4N)[C@H](O)[C@@H]1O)C1=C(N2)C(=O)NC(=O)N1.O=O>>O=C1C=C([O-])C(=O)N=C1Cl.CC1=CC2=C(C=C1C)N(C[C@H](O)[C@H](O)[C@H](O)COP(=O)([O-])OP(=O)([O-])OC[C@H]1O[C@@H](N3C=NC4=C3N=CN=C4N)[C@H](O)[C@@H]1O)C1=NC(=O)[N-]C(=O)C1=N2.[Cl-].[H]O[H].[H+].[H+]
Status: approved, chemically balanced.
Cross-references: MetaCyc RXN-20727

Enzymes curated in Swiss-Prot (1 proteins, 1 organisms):
- Ralstonia sp: tcpA, 3,5,6-trichloropyridin-2-ol monooxygenase (L7VFL7; physiological direction left-to-right; curator inference; PMID:24056464)

Literature: PMID:24056464, PMID:30721044
